Olfr1254 (MGI:MGI:3031088)
Organism: Mus musculus
Type: Gene Ontology causal activity model

Annotated activities:
- Or4a81 acts causally upstream of or within G protein-coupled receptor signaling pathway [PMID 14611657]
- Or4a81 acts causally upstream of or within sensory perception of smell [PMID 14611657]
- Or4a81 has olfactory receptor activity [PMID 14611657]
Other statements:
- Or4a81 (located in membrane) [PMID 14611657]